TrpR regulon
Shewanella sp ANA-3, RegPrecise 3

Biological process: Aromatic amino acid metabolism
Effector: Tryptophan
Regulator family: TrpR
Regulator locus tag: Shewana3_1136
Regulog: TrpR - Shewanellaceae
Regulator type: Transcription factor
Regulation mode: repressor
Size: 3 genes in 2 operons
Method: comparative genomics reconstruction; positions are relative to the first gene's start codon

Regulated operons:
- trpR. Site: TGTAATGCTTAAACAATACT at -32 (score 5.9). Genes: trpR (Shewana3_1136): Trp operon repressor.
- aroF-tyrA. Site: TGTAATGGTGTATCATTACA at -120 (score 6.5). Genes: aroF (Shewana3_3013): 2-keto-3-deoxy-D-arabino-heptulosonate-7-phosphate synthase (EC 2.5.1.54); tyrA (Shewana3_3012): Chorismate mutase I (EC 5.4.99.5) / Cyclohexadienyl dehydrogenase (EC 1.3.1.12)(EC 1.3.1.43).
